Pathway figure: Extracellular calcium alters calcium-sensing receptor network integrating intracellular calcium-signaling and related key pathway
Paper: Extracellular calcium alters calcium-sensing receptor network integrating intracellular calcium-signaling and related key pathway. Rakshya Gorkhali, et al. Sci Rep. 2021;11:20576. PMC8523568, F3
Possible Homo sapiens genes, matched automatically to the figure's text: CASR, SPTLC1, MCU, TMCO1, GANAB, PDIA3, CANX, UGGT1, RAB5C, CLTC, RAB18, STUB1, VAPA, VAPB
Possible Mus musculus genes, matched automatically to the figure's text: Casr, Sptlc1, Srpra, Mcu, ac, Tmco1, Ganab, Pdia3, Canx, Uggt1, Rab5c, Cltc, Rab18, spc, Stub1, Vapa, Vapb

Caption: The schematic model of CaSR mediated signaling, biosynthesis and ER quality control of CaSR invoked through Ca2+ext perturbation. Identified proteins from the experiment are colored respectively with fold-enrichment (log2(Ca2+/EGTA)-positive controls). (A) (I) CaSR is activated with 4 mM Ca2+ex. (II) Ca2+ex/CaSR mediated G-protein signaling through phospho-lipase C(PLC) activation and subsequently, IP3 invoked release of Ca2+ from the ER. Ca2+ dependent Gαi invoked inhibition of acetyl cyclase is induced. (B) Alteration in Ca2+ER induce amplification of CaSR interactomes. Biosynthesis and processing in the ER. (III) Co-translational translocation: The newly synthesized polypeptide bound to the SRP is directed to the ER membrane to the Sec complex by the SRP receptor, then processed by oligosaccharyl transferases (OST: DDOST and RPN1/2). GRP78 chaperones CaSR polypeptide to ER lumen where glucosidases GANAB allows for the removal of the outermost glucose residues. (IV) Calnexin cycle CANX and/or CRT along with GRP78 promotes folding and PDIA3 catalyzes disulfide formation. (V) ER-exit Properly folded CaSR traffics from ER to the Golgi assisted by VAPA and VAPB as well as p24A. Rab6 assists in retrograde trafficking from Golgi to the ER. 14-3-3 allows the CaSR to remain in the ER in the absence of Ca2+. UGGT acts as a check- point for improperly folded CaSR. [VI] Degradation pathway: Terminally misfolded CaSR undergoes ERAD and is ubiquitinated through STUB1. (VII) Endosomal degradation: CaSR from the plasma membrane can be endocytosed assisted by Rab5, Rab18 and CLTC. (C) Ca2+ER release via CaSR monitored using G-CatchER+ (green line). Activated CaSR mediated Ca2+i mobilized from ER measured using Fura-red (red line).
